EC 1.14.19.15: (11Z)-hexadec-11-enoyl-CoA conjugase (BRENDA)
Synonyms: Bmpgdesat1, desat1, PG Z11/DELTA10,12 desaturase, pgdesat1
MetaCyc pathways: bombykol biosynthesis

Protein in Bombyx mori: desat1 (Q9NDH3) [Moto 2004]; desat1 (Q75PL7) [Ohnishi 2006]
Natural substrates and products in Bombyx mori: (11Z)-hexadec-11-enoyl-CoA + reduced acceptor + O2 -> (10E,12Z)-hexadeca-10,12-dienoyl-CoA + acceptor + H2O [Moto 2004, Ohnishi 2006]
Substrates and products in Bombyx mori: (Z)-11-hexadecenoic acid + reduced acceptor + O2 -> ? [Moto 2004]; the enzyme possesses both Z11 desaturation and DELTA10,12-desaturation activities [Moto 2004]
Function in Bombyx mori: physiological function (the enzyme is involved in bombykol biosynthesis) [Moto 2004]; physiological function (the enzyme is essential during pheromonogenesis) [Ohnishi 2006]
Source tissue in Bombyx mori: pheromone gland [Ohnishi 2006]
Cloning in Bombyx mori: expressed in Sf9 cells [Moto 2004]
Names used in Bombyx mori: desat1 [Moto 2004]; PG Z11/DELTA10,12 desaturase [Ohnishi 2006]; pgdesat1 [Ohnishi 2006]

References:
[Moto 2004] Moto, K.; Suzuki, M.; Hull, J.; Kurata, R.; Takahashi, S.; Yamamoto, M.; Okano, K.; Imai, K.; Ando, T.; Matsumoto, S. Involvement of a bifunctional fatty-acyl desaturase in the biosynthesis of the silkmoth, Bombyx mori, sex pheromone (2004), Proc. Natl. Acad. Sci. USA, 101, 8631-8636.
[Ohnishi 2006] Ohnishi, A.; Hull, J.J.; Matsumoto, S. Targeted disruption of genes in the Bombyx mori sex pheromone biosynthetic pathway (2006), Proc. Natl. Acad. Sci. USA, 103, 4398-4403.